Caption: Plant hormone signal transduction pathway in elephant grass. A proposed model of the plant hormone signal transduction pathway in elephant grass. Expanded genes are shown in red. The heatmaps show the expression level of genes involved in the plant hormone signal transduction pathway in different elephant grass tissues. Columns and rows correspond to the tissues and gene copies, respectively (left to right represents leaf, shoot, stem tip, flower and root). Abbreviations: AUX1, auxin influx carrier; TIR1, transport inhibitor response; ARF, auxin response factor; Aux/IAAs, auxin/indole‐3‐acetic acid; SAUR, small auxin upregulated; GH3, Gretchenhagen‐3; CRE1, cytokinin receptor 1; AHP, Arabidopsis histidine phosphotransfer proteins; BRR, B‐type Arabidopsis response regulators; ARR, Arabidopsis response regulators; GID1, GA‐insensitive dwarf 1; PIF3, phytochrome‐interacting factor 3; BRI1, Brassinosteroid insensitive 1; BSK, Brassinosteroid ‐signalling kinases; BIN2, Brassinosteroid insensitive 2; BZR1/2, Brassinazole‐resistant 1/2; BSU1 bril suppressor1 phosphatase; TCH4, Touch 4; CYCD4, Cyclin D 4. Heatmap showing the expression level of candidate genes involved in plant hormone signal transduction pathway in tissues of elephant grass (left to right represents leaf, shoot, stem tip, flower and root)
Paper: The elephant grass (Cenchrus purpureus) genome provides insights into anthocyanidin accumulation and fast growth. Qi Yan, et al. Mol Ecol Resour. 2021 Feb;21(2):526-542. PMC7821259, F7
Pathway figure: Plant hormone signal transduction pathway in elephant grass
